Global Metabolic Map Defines the Effects of a Si-Based Biostimulant on Tomato Plants under Normal and Saline Conditions
A Global Metabolic Map Defines the Effects of a Si-Based Biostimulant on Tomato Plants under Normal and Saline Conditions. Kekeletso H. Chele, et al. Metabolites. 2021 Dec;11(12):820. PMC8709197, F9

A postulated overview of Si-mitigated alleviation of salt stress effects on tomato plants via modulation of the primary and secondary metabolic pathways. (A) Scheme portraying the detrimental effects of salt stress on a plant. Excess accumulation of Na+ and Cl− ions in the soil, hence an increased absorption causes an imbalance in the uptake of other ions, water and nutrients. Subsequent ionic and osmotic stresses enhance synthesis of ROS, resultant in oxidative damage of macromolecules and photosynthetic equipment. (B) Si-based biostimulant treatment of the salt-stressed plants leads to modifications in the slightly overlapping primary (red) and secondary (blue) metabolic pathways for a coherent defence response. Upregulation of these pathways result in accumulation of osmolytes, enhanced synthesis of enzymatic and non-enzymatic antioxidants, ROS detoxification and repair of the salt-stress induced oxidative damage. Coherent activities of the Si-enhanced defence responses ultimately lead to conferred salt stress tolerance in plants (C). Primary metabolic pathways (blue): glycolysis (1), pentose phosphate pathway (2), tricarboxylic acid cycle (3), amino acid biosynthesis pathways (4) and the secondary metabolic pathways (red): including shikimate pathway (5), phenylpropanoid pathway (6, 7) and flavone and flavonol biosynthesis pathways (8). Abbreviations: G6P, Glucose-6-phosphate; EryP, Erythrose phosphate; PEP, Phosphoenol pyruvate.
